MNXR171885: reaction in the MetaNetX namespace

Reaction: GDP + H(+) + methyl 8-{[beta-D-galactosyl-(1->4)-[alpha-L-fucosyl-(1->3)]-N-acetyl-beta-D-glucosaminyl]oxy}nonanoate = GDP-beta-L-fucose + methyl-8-{[beta-D-galactosyl-(1->4)-N-acetyl-beta-D-glucosaminyl]oxy}nonanoate
Mass and charge balanced.
Compounds:
- GDP (MNXM1103285; chebi:58189), C10H12N5O11P2, charge -3, SMILES NC1=NC2=C(N=CN2[C@@H]2O[C@H](COP(=O)([O-])OP(=O)([O-])[O-])[C@@H](O)[C@H]2O)C(=O)N1
- H(+) (MNXM1; mnx:PROTON), H, charge 1, SMILES [H+]
- methyl 8-{[beta-D-galactosyl-(1->4)-[alpha-L-fucosyl-(1->3)]-N-acetyl-beta-D-glucosaminyl]oxy}nonanoate (MNXM748163; chebi:145935), C30H53NO17, charge 0, SMILES COC(=O)CCCCCCCCO[C@@H]1O[C@H](CO)[C@@H](O[C@@H]2O[C@H](CO)[C@H](O)[C@H](O)[C@H]2O)[C@H](O[C@@H]2O[C@@H](C)[C@@H](O)[C@@H](O)[C@@H]2O)[C@H]1NC(C)=O
- GDP-beta-L-fucose (MNXM1364176; chebi:57273), C16H23N5O15P2, charge -2, SMILES C[C@@H]1O[C@H](OP(=O)([O-])OP(=O)([O-])OC[C@H]2O[C@@H](N3C=NC4=C3N=C(N)NC4=O)[C@H](O)[C@@H]2O)[C@@H](O)[C@H](O)[C@@H]1O
- methyl-8-{[beta-D-galactosyl-(1->4)-N-acetyl-beta-D-glucosaminyl]oxy}nonanoate (MNXM748162; chebi:145934), C24H43NO13, charge 0, SMILES COC(=O)CCCCCCCCO[C@@H]1O[C@H](CO)[C@@H](O[C@@H]2O[C@H](CO)[C@H](O)[C@H](O)[C@H]2O)[C@H](O)[C@H]1NC(C)=O

The same reaction in each source database:
- Rhea 62828: methyl-8-{[beta-D-galactosyl-(1->4)-N-acetyl-beta-D-glucosaminyl]oxy}nonanoate + GDP-beta-L-fucose = methyl 8-{[beta-D-galactosyl-(1->4)-[alpha-L-fucosyl-(1->3)]-N-acetyl-beta-D-glucosaminyl]oxy}nonanoate + GDP + H(+)
